Organism: Rhizobiales
Source: RegPrecise 3
Regulator type: RNA regulatory element
Genomes: Mesorhizobium loti MAFF303099 (1 genes); Rhizobium sp. NGR234 (1 genes); Brucella melitensis 16M (1 genes); Xanthobacter autotrophicus Py2 (1 genes); Agrobacterium tumefaciens str. C58 (Cereon) (1 genes); Rhizobium leguminosarum bv. viciae 3841 (1 genes); Rhodopseudomonas palustris CGA009 (1 genes); Mesorhizobium sp. BNC1 (1 genes); Sinorhizobium meliloti 1021 (1 genes); Bartonella quintana str. Toulouse (1 genes); Nitrobacter winogradskyi Nb-255 (1 genes); Azorhizobium caulinodans ORS 571 (1 genes)

Regulated gene orthologs, most conserved first:
- speF (Ornithine decarboxylase (EC 4.1.1.17) / Arginine decarboxylase (EC 4.1.1.19)): 12 of 12 genomes (mll2974, NGR_c29260, BMEII1133, Xaut_2140, Atu3196, RL4156, RPA0870, Meso_2715, SMc02983, BQ10050, Nwi_0924, AZC_0333)

Regulog: speF - Rhizobiales
Biological process: Ornithine degradation
Regulator family: RF00518
